cycloartenol biosynthesis

Organisms with evidence: Avena strigosa, Adiantum capillus-veneris, Oryza sativa Japonica Group, Kandelia candel, Arabidopsis thaliana, Rhizophora stylosa, Panax ginseng
Source: MetaCyc

Identifier: PWY-8028
Pathway class: Sterol Biosynthesis; Triterpenoid Biosynthesis
Linked pathways: cycloartenol -> ergosterol biosynthesis II; (3S)-2,3-epoxy-2,3-dihydrosqualene -> epoxysqualene biosynthesis
Expected taxonomic range: Phaeophyceae; Heterolobosea; Euglenida; Bacillariophyta; Amoebozoa; Rhodophyta; Rhizobiales; Bacteroidetes; Myxococcales; Viridiplantae

Steps:
1. (3S)-2,3-epoxy-2,3-dihydrosqualene => cycloartenol (EC 5.4.99.8; CYCLOARTENOL-SYNTHASE-RXN)
   enzyme: cycloartenol synthase [Avena strigosa], encoded by cs1 (Q941S0)
   enzyme: cycloartenol synthase [Adiantum capillus-veneris], encoded by ACX (A8R7G3)
   enzyme: cycloartenol synthase [Oryza sativa], encoded by LOC_Os02g04710 (Os02g0139700)
   enzyme: cycloartenol synthase [Kandelia candel], encoded by KcCAS (A7BJ36)
   enzyme: cycloartenol synthase [Arabidopsis thaliana], encoded by CAS1 (At2g07050)
   enzyme: cycloartenol synthase [Rhizophora stylosa], encoded by RcCAS (A7BJ35)
   enzyme: cycloartenol synthase [Panax ginseng], encoded by OSCPNX1 (O82139)

Genes (7): cs1, ACX, LOC_Os02g04710, KcCAS, CAS1, RcCAS, OSCPNX1
